Dohh (MGI:MGI:1915964)
GO-CAM causal activity model. Organism: Mus musculus.

Annotated activities:
- Dohh acts causally upstream of or within peptidyl-hypusine biosynthetic process [mutant phenotype: PMID 24832488]
Other statements:
- Dohh has no recorded location [no data found: GO_REF:0000015]